Pathway figure: PI3K/AKT/mTOR pathway in AML
Paper: Arsenic Trioxide and Thalidomide Combination Induces Autophagy Along with Apoptosis in Acute Myeloid Cell Lines. Mahnaz Mohammadi Kian, et al. Cell J. 2020 Summer;22(2):193-202. PMC6874786, F1
Possible Homo sapiens genes, matched automatically to the figure's text: PTEN, IL6, STAT3, ATG5, ATG7, BAX, ATG12

Caption: Overview of the PI3K/AKT/mTOR pathway in AML. The PI3K/AKT/mTOR pathway and other pathways related to AML, Inducing autophagy by inhibiting the mTOR pathway. Diagram shows that ATO promotes apoptotic mechanisms. Left, PI3K/Akt/NF-κB pathway permanently activated in the absence of ATO. Right, ATO by inducing JNK activation, can inhibit the PI3K/Akt/NF-κB signalling pathway. THAL has anti-angiogenesis effects on tumour growth and progression. THAL inhibits IL6. ATO/THAL by inhibition of mTORC1 induces dephosphorylation of ULK1 and subsequent ULK1-mediated phosphorylation of ATG13, FIP200 and ULK1 itself, inducing autophagosome synthesis. Release of BCL-2 suppresses BECLIN1 that induces autophagy through disruption of the BCL-2/BCL- XL-BECLIN1 interaction. In case of existence of sufficient nutrients, BECLIN1 binds to BCL-2 or BCL-XL, and loses its ability to initiate autophagy. AML; Acute myeloid leukemia, ATO; Arsenic trioxide, and THAL; Thalidomide.
